Signalling pathway by which kallistatin inhibits endothelial senescence, oxidative stress and inflammation
Kallistatin attenuates endothelial senescence by modulating Let‐7g‐mediated miR‐34a‐SIRT1‐eNOS pathway. Youming Guo, et al. J Cell Mol Med. 2018 Sep;22(9):4387-4398. PMC6111868, F7

Signalling pathway by which kallistatin inhibits endothelial senescence, oxidative stress and inflammation. Kallistatin through tyrosine kinase stimulates Let‐7g synthesis, inhibits miR‐34 and up‐regulates SIRT1‐mediated‐eNOS pathway, thereby elevating catalase, SOD‐1/2 and NO levels, leading to blockade of H2O2‐modulated ROS formation, p16INK4a, PAI‐1, VCAM‐1, ICAM‐1 and IL‐6 expression, and telomerase activity in endothelial cells. Genistein, tyrosine kinase inhibitor; NAM, SIRT1 inhibitor; L‐NAME, NOS inhibitor

Automatic matches of the figure's words to Homo sapiens gene names (unchecked): SIRT1, SOD1, VCAM1, ICAM1
